CEP126 (KIAA1377)
Signalling relations curated in SPIKE. Organism: Homo sapiens.

Interacts with: SNRPG (Y2H) [PMID 16169070, 17145710]; LAMTOR5 (Y2H) [PMID 16169070, 17145710]; KIF15 (Y2H) [PMID 16169070, 17145710]; AKTIP (Y2H) [PMID 16169070, 17145710]; LUC7L2 (Y2H) [PMID 16169070, 17145710]; TOMM20 (Y2H) [PMID 16169070, 17145710]; FEZ1 (Y2H) [PMID 17145710]; KBTBD7 (Y2H) [PMID 17145710]; LRRC1 (Y2H) [PMID 16169070, 17145710]; BARD1 (Y2H) [PMID 17145710]; SUPT5H (Y2H) [PMID 17145710]; CRCT1 (Y2H) [PMID 16169070]; PDCD5 (Y2H) [PMID 16169070, 17145710]; GSTO1 (Y2H) [PMID 16169070, 17145710]; PFDN1 (Y2H) [PMID 16169070, 17145710]; ITGB3BP (Y2H) [PMID 17145710]; HTT (Y2H) [PMID 17145710]; NSF (Y2H) [PMID 16169070, 17145710]; ATP6V1F (Y2H) [PMID 16169070, 17145710]; CDKN2B (Y2H) [PMID 16169070, 17145710]; STAU2 (Y2H) [PMID 16169070, 17145710]; MRPS6 (Y2H) [PMID 16169070, 17145710]; PBK (Y2H) [PMID 16169070, 17145710]; GCOM1 (Y2H) [PMID 16169070]; ODF2L (Y2H) [PMID 16169070, 17145710]
Interacts with: EIF6 (Y2H) [PMID 16169070]; GIT1 (Y2H) [PMID 17145710]; ROGDI (Y2H) [PMID 16169070, 17145710]; EPN1 (Y2H) [PMID 16169070, 17145710]; ARIH2 (Y2H) [PMID 16169070, 17145710]; DUSP12 (Y2H) [PMID 16169070, 17145710]; SAT1 (Y2H) [PMID 16169070, 17145710]; GOLGB1 (Y2H) [PMID 16169070, 17145710]; ATRX (Y2H) [PMID 16169070, 17145710]; EIF2S2 (Y2H) [PMID 16169070, 17145710]; MAPK9 (Y2H) [PMID 16169070, 17145710]; IMMT (Y2H) [PMID 17145710]; PMF1 (Y2H) [PMID 16169070, 17145710]; MAD2L1BP (Y2H) [PMID 16169070, 17145710]; PTPRS (Y2H) [PMID 16169070, 17145710]; OFD1 (Y2H) [PMID 16169070, 17145710]; NUDT21 (Y2H) [PMID 16169070]; SPDL1 (Y2H) [PMID 16169070, 17145710]; KPNA2 (Y2H) [PMID 17145710]; RUVBL1 (Y2H) [PMID 16169070, 17145710]; KAT7 (Y2H) [PMID 17145710]; CSTF2 (Y2H) [PMID 16169070, 17145710]; GPRASP2 (Y2H) [PMID 17145710]; LPL (Y2H) [PMID 16169070, 17145710]; TXNDC9 (Y2H) [PMID 16169070]
Interacts with: DISC1 (Y2H) [PMID 17145710]; POLD1 (Y2H) [PMID 16169070, 17145710]; BRD1 (Y2H) [PMID 16169070, 17145710]; KAT5 (Y2H) [PMID 17145710]; RBM23 (Y2H) [PMID 16169070, 17145710]; NAT9 (Y2H) [PMID 16169070, 17145710]; NPM3 (Y2H) [PMID 16169070, 17145710]; TFG (Y2H) [PMID 16169070, 17145710]; KLHL20 (Y2H) [PMID 16169070, 17145710]; HMOX2 (Y2H) [PMID 16169070, 17145710]; RAB27A (Y2H) [PMID 16169070, 17145710]; RAN (Y2H) [PMID 16169070, 17145710]; RPA2 (Y2H) [PMID 16169070, 17145710]; NAP1L5 (Y2H) [PMID 16169070, 17145710]; BMI1 (Y2H) [PMID 16169070, 17145710]; DLEU1 (Y2H) [PMID 16169070]; FGFR3 (Y2H) [PMID 16169070, 17145710]; DNM1 (Y2H) [PMID 16169070, 17145710]; FXR1 (Y2H) [PMID 16169070, 17145710]; VIM (Y2H) [PMID 17145710]; BRD7 (Y2H) [PMID 17145710]; GADD45G (Y2H) [PMID 17145710]; YWHAZ (Y2H) [PMID 16169070, 17145710]; RETREG2 (Y2H) [PMID 16169070, 17145710]; GET4 (Y2H) [PMID 16169070, 17145710]
Interacts with: ZNF24 (Y2H) [PMID 16169070, 17145710]